[Rab1 protein]-O-phosphocholine-L-serine (cpd42629) in ModelSEED biochemistry

Formed in:
- CDPcholine + [Rab1 protein]-L-serine <=> CMP + H+ + [Rab1 protein]-O-phosphocholine-L-serine (rxn54022)
Consumed in:
- H2O + [Rab1 protein]-O-phosphocholine-L-serine <=> H+ + Phosphocholine + [Rab1 protein]-L-serine (rxn54023)